Organism: Salmonella typhi

Member: Bifunctional polymyxin resistance protein ArnA, gene arnA (STY2529), UniProt Q8Z540, EC 2.1.2.13, 1.1.1.305
  UDP-alpha-D-glucuronate + NAD(+) = UDP-beta-L-threo-pentopyranos-4-ulose + CO2 + NADH [RHEA:24702]
  UDP-4-amino-4-deoxy-beta-L-arabinose + (6R)-10-formyltetrahydrofolate = UDP-4-deoxy-4-formamido-beta-L-arabinose + (6S)-5,6,7,8-tetrahydrofolate + H(+) [RHEA:24706]
  Evidence for the pathway: by sequence model
Member: UDP-4-amino-4-deoxy-L-arabinose--oxoglutarate aminotransferase, gene arnB (STY2527), UniProt Q8Z542, EC 2.6.1.87
  UDP-4-amino-4-deoxy-beta-L-arabinose + 2-oxoglutarate = UDP-beta-L-threo-pentopyranos-4-ulose + L-glutamate [RHEA:24710]
  Cofactors: pyridoxal 5'-phosphate
  Evidence for the pathway: by sequence model
Member: Undecaprenyl-phosphate 4-deoxy-4-formamido-L-arabinose transferase, gene arnC (STY2528), UniProt Q8Z541, EC 2.4.2.53
  UDP-4-deoxy-4-formamido-beta-L-arabinose + di-trans,octa-cis-undecaprenyl phosphate = 4-deoxy-4-formamido-alpha-L-arabinopyranosyl di-trans,octa-cis-undecaprenyl phosphate + UDP [RHEA:27722]
  Location: Cell inner membrane; Multi-pass membrane protein
  Function: Catalyzes the transfer of 4-deoxy-4-formamido-L-arabinose from UDP to undecaprenyl phosphate. The modified arabinose is attached to lipid A and is required for resistance to polymyxin and cationic antimicrobial peptides.
  Evidence for the pathway: by sequence model
Member: Probable 4-deoxy-4-formamido-L-arabinose-phosphoundecaprenol deformylase ArnD, gene arnD (STY2530), UniProt Q8Z539, EC 3.5.1.n3
  4-deoxy-4-formamido-alpha-L-arabinopyranosyl di-trans,octa-cis-undecaprenyl phosphate + H2O = 4-amino-4-deoxy-alpha-L-arabinopyranosyl di-trans,octa-cis-undecaprenyl phosphate + formate [RHEA:27734]
  Evidence for the pathway: by sequence model
Member: Probable 4-amino-4-deoxy-L-arabinose-phosphoundecaprenol flippase subunit ArnE, gene arnE (STY2532), UniProt P81891
  Location: Cell inner membrane; Multi-pass membrane protein
  Function: Translocates 4-amino-4-deoxy-L-arabinose-phosphoundecaprenol (alpha-L-Ara4N-phosphoundecaprenol) from the cytoplasmic to the periplasmic side of the inner membrane.
  Evidence for the pathway: by sequence model
Member: Probable 4-amino-4-deoxy-L-arabinose-phosphoundecaprenol flippase subunit ArnF, gene arnF (STY2533), UniProt Q8Z537
  Location: Cell inner membrane; Multi-pass membrane protein
  Function: Translocates 4-amino-4-deoxy-L-arabinose-phosphoundecaprenol (alpha-L-Ara4N-phosphoundecaprenol) from the cytoplasmic to the periplasmic side of the inner membrane.
  Evidence for the pathway: by sequence model
Member: UTP--glucose-1-phosphate uridylyltransferase, gene galF (STY2308), UniProt P0A2K8, EC 2.7.7.9
  alpha-D-glucose 1-phosphate + UTP + H(+) = UDP-alpha-D-glucose + diphosphate [RHEA:19889]
Member: 2-dehydro-3-deoxyphosphooctonate aldolase, gene kdsA (STY1897), UniProt P65216, EC 2.5.1.55
  D-arabinose 5-phosphate + phosphoenolpyruvate + H2O = 3-deoxy-alpha-D-manno-2-octulosonate-8-phosphate + phosphate [RHEA:14053]
  Location: Cytoplasm
  Evidence for the pathway: by sequence model
Member: 3-deoxy-manno-octulosonate cytidylyltransferase, gene kdsB (STY0990), UniProt Q8Z800, EC 2.7.7.38
  3-deoxy-alpha-D-manno-oct-2-ulosonate + CTP = CMP-3-deoxy-beta-D-manno-octulosonate + diphosphate [RHEA:23448]
  Location: Cytoplasm
  Function: Activates KDO (a required 8-carbon sugar) for incorporation into bacterial lipopolysaccharide in Gram-negative bacteria.
  Evidence for the pathway: by sequence model
Member: 3-deoxy-D-manno-octulosonate 8-phosphate phosphatase KdsC, gene kdsC (STY3495), UniProt Q8Z3G5, EC 3.1.3.45
  3-deoxy-alpha-D-manno-2-octulosonate-8-phosphate + H2O = 3-deoxy-alpha-D-manno-oct-2-ulosonate + phosphate [RHEA:11500] PMID:25848029
  Cofactors: Mg(2+)
  Evidence for the pathway: by similarity
Member: Arabinose 5-phosphate isomerase KdsD, gene kdsD (STY3494), UniProt Q8Z3G6, EC 5.3.1.13
  D-arabinose 5-phosphate = D-ribulose 5-phosphate [RHEA:23104]
  Function: Involved in the biosynthesis of 3-deoxy-D-manno-octulosonate (KDO), a unique 8-carbon sugar component of lipopolysaccharides (LPSs). Catalyzes the reversible aldol-ketol isomerization between D-ribulose 5-phosphate (Ru5P) and D-arabinose 5-phosphate (A5P) (By similarity).

Pathway: lipopolysaccharide biosynthesis (bacterial outer membrane biogenesis) in Salmonella typhi.
